Pathway: 5-methoxycarbonylmethyl-2-thiouridine-tRNA biosynthesis
Organism: Dictyostelium discoideum (Social amoeba)

Class: tRNA modification

Member: Cytoplasmic tRNA 2-thiolation protein 1, gene ctu1, UniProt Q94480, EC 2.7.7.-
  Location: Cytoplasm
  Function: Plays a central role in 2-thiolation of mcm(5)S(2)U at tRNA wobble positions of tRNA(Lys), tRNA(Glu) and tRNA(Gln). Directly binds tRNAs and probably acts by catalyzing adenylation of tRNAs, an intermediate required for 2-thiolation. It is unclear whether it acts as a sulfurtransferase that transfers sulfur from thiocarboxylated urm1 onto the uridine of tRNAs at wobble position.
  Evidence for the pathway: by sequence model
Member: Cytoplasmic tRNA 2-thiolation protein 2, gene ctu2, UniProt Q55EX7
  Location: Cytoplasm
  Function: Plays a central role in 2-thiolation of mcm(5)S(2)U at tRNA wobble positions of tRNA(Lys), tRNA(Glu) and tRNA(Gln). May act by forming a heterodimer with ctu1/atpbd3 that ligates sulfur from thiocarboxylated urm1 onto the uridine of tRNAs at wobble position.
  Evidence for the pathway: by sequence model
Member: Elongator complex protein 2, gene elp2, UniProt Q86H45
  Location: Cytoplasm. Nucleus
  Function: Component of the elongator complex which is required for multiple tRNA modifications, including mcm5U (5-methoxycarbonylmethyl uridine), mcm5s2U (5-methoxycarbonylmethyl-2-thiouridine), and ncm5U (5-carbamoylmethyl uridine). The elongator complex catalyzes formation of carboxymethyluridine in the wobble base at position 34 in tRNAs.
  Evidence for the pathway: by similarity
Member: Elongator complex protein 3, gene elp3, UniProt Q1ZXC6, EC 2.3.1.311
  uridine(34) in tRNA + acetyl-CoA + S-adenosyl-L-methionine + H2O => 5-(carboxymethyl)uridine(34) in tRNA + 5'-deoxyadenosine + L-methionine + CoA + 2 H(+) [RHEA:61020]
  Cofactors: [4Fe-4S] cluster
  Function: Catalytic tRNA acetyltransferase subunit of the elongator complex which is required for multiple tRNA modifications, including mcm5U (5-methoxycarbonylmethyl uridine), mcm5s2U (5-methoxycarbonylmethyl-2-thiouridine), and ncm5U (5-carbamoylmethyl uridine) (By similarity). In the elongator complex, acts as a tRNA uridine(34) acetyltransferase by mediating formation of carboxymethyluridine in the wobble base at position 34 in tRNAs (By similarity).
  Evidence for the pathway: by similarity
Member: Elongator complex protein 4, gene elp4, UniProt Q54XS0
  Location: Cytoplasm. Nucleus
  Function: Component of the elongator complex which is required for multiple tRNA modifications, including mcm5U (5-methoxycarbonylmethyl uridine), mcm5s2U (5-methoxycarbonylmethyl-2-thiouridine), and ncm5U (5-carbamoylmethyl uridine). The elongator complex catalyzes the formation of carboxymethyluridine in the wobble base at position 34 in tRNAs.
  Evidence for the pathway: by similarity
Member: Elongator complex protein 6, gene elp6, UniProt Q9GPT6
  Function: Component of the elongator complex which is required for multiple tRNA modifications, including mcm5U (5-methoxycarbonylmethyl uridine), mcm5s2U (5-methoxycarbonylmethyl-2-thiouridine), and ncm5U (5-carbamoylmethyl uridine) (By similarity). The elongator complex catalyzes formation of carboxymethyluridine in the wobble base at position 34 in tRNAs (By similarity).
  Evidence for the pathway: by similarity
Member: Adenylyltransferase and sulfurtransferase MOCS3, gene mocs3, UniProt Q55FS0, EC 2.7.7.80, 2.8.1.11
  [molybdopterin-synthase sulfur-carrier protein]-C-terminal Gly-Gly + ATP + H(+) = [molybdopterin-synthase sulfur-carrier protein]-C-terminal Gly-Gly-AMP + diphosphate [RHEA:43616]
  [molybdopterin-synthase sulfur-carrier protein]-C-terminal Gly-Gly-AMP + S-sulfanyl-L-cysteinyl-[cysteine desulfurase] + AH2 = [molybdopterin-synthase sulfur-carrier protein]-C-terminal-Gly-aminoethanethioate + L-cysteinyl-[cysteine desulfurase] + A + AMP + 2 H(+) [RHEA:48612]
  Cofactors: Zn(2+)
  Location: Cytoplasm, cytosol
  Evidence for the pathway: by sequence model
Member: Ubiquitin-related modifier 1 homolog, gene urm1, UniProt Q54QN0
  Location: Cytoplasm
  Function: Acts as a sulfur carrier required for 2-thiolation of mcm(5)S(2)U at tRNA wobble positions of cytosolic tRNA(Lys), tRNA(Glu) and tRNA(Gln). Serves as sulfur donor in tRNA 2-thiolation reaction by being thiocarboxylated (-COSH) at its C-terminus by the MOCS3 homolog. The sulfur is then transferred to tRNA to form 2-thiolation of mcm(5)S(2)U. Also acts as a ubiquitin-like protein (UBL) that is covalently conjugated via an isopeptide bond to lysine residues of target proteins. The thiocarboxylated form serves as substrate for conjugation and oxidative stress specifically induces the formation of UBL-protein conjugates.
  Evidence for the pathway: by sequence model
